superpathway of purine nucleotides de novo biosynthesis II

30 reactions in ModelSEED biochemistry, ordered through shared intermediates.

1. ATP:AMP phosphotransferase (rxn00097): ATP + AMP <=> 2 ADP. EC 2.7.4.3; dG'0 -0.4 +/- 0.3 kcal/mol (openTECR)
2. ATP:GDP phosphotransferase (rxn00237): ATP + GDP <=> ADP + GTP. EC 2.7.4.6; dG'0 -0.0 +/- 0.0 kcal/mol (openTECR)
3. IMP:L-aspartate ligase (GDP-forming) (rxn00838): GTP + L-Aspartate + IMP <=> Phosphate + GDP + 2 H+ + Adenylosuccinate. EC 6.3.4.4; dG'0 -0.7 +/- 0.0 kcal/mol (openTECR)
4. N6-(1,2-dicarboxyethyl)AMP AMP-lyase (fumarate-forming) (rxn00800): Adenylosuccinate <=> AMP + Fumarate. EC 4.3.2.2; dG'0 3.0 +/- 0.2 kcal/mol (openTECR)
5. 1-(5'-Phosphoribosyl)-5-amino-4-(N-succinocarboxamide)-imidazole AMP-lyase (rxn03136): SAICAR <=> Fumarate + AICAR. EC 4.3.2.2; dG'0 3.7 +/- 0.0 kcal/mol (openTECR)
6. 10-Formyltetrahydrofolate:5'-phosphoribosyl-5-amino-4-imidazolecarboxamide formyltransferase (rxn03137): 10-Formyltetrahydrofolate + AICAR <=> Tetrahydrofolate + FAICAR. EC 2.1.2.3; dG'0 2.2 +/- 0.0 kcal/mol (openTECR)
7. 5-phosphoribosylamine:diphosphate phospho-alpha-D-ribosyltransferase (glutamate-amidating) (rxn00790): H2O + L-Glutamine + PRPP => PPi + L-Glutamate + 5-Phosphoribosylamine. EC 2.4.2.14; dG'0 -15.5 +/- 0.7 kcal/mol (eQuilibrator)
8. 5-Phospho-D-ribosylamine:glycine ligase (ADP-forming) (rxn02895): ATP + Glycine + 5-Phosphoribosylamine <=> ADP + Phosphate + H+ + GAR. EC 6.3.4.13; dG'0 -3.8 +/- 0.6 kcal/mol (eQuilibrator)
9. glycinamide ribonucleotide transformylase (rxn04783): ATP + Formate + GAR <=> ADP + Phosphate + H+ + N-Formyl-GAR. EC 2.1.2.-
10. 5'-Phosphoribosylformylglycinamide:L-glutamine amido-ligase (ADP-forming) (rxn03084): H2O + ATP + L-Glutamine + N-Formyl-GAR => ADP + Phosphate + L-Glutamate + H+ + 5'-Phosphoribosylformylglycinamidine. EC 6.3.5.3
11. IMP 1,2-hydrolase (decyclizing) (rxn00832): H2O + IMP => FAICAR. EC 2.1.2.3, 3.5.4.10
12. IMP:NAD+ oxidoreductase (rxn00834): H2O + NAD + IMP <=> NADH + H+ + XMP. EC 1.1.1.205
13. Xanthosine-5'-phosphate:L-glutamine amido-ligase (AMP-forming) (rxn00917): H2O + ATP + L-Glutamine + XMP => PPi + AMP + L-Glutamate + 2 H+ + GMP. EC 6.3.5.2
14. ATP:GMP phosphotransferase (rxn00239): ATP + GMP <=> ADP + GDP. EC 2.7.4.8; dG'0 -0.6 +/- 0.7 kcal/mol (openTECR)
15. 2-(Formamido)-N1-(5-phosphoribosyl)acetamidine cyclo-ligase (ADP-forming) (rxn02937): ADP + Phosphate + H+ + AIR => ATP + 5'-Phosphoribosylformylglycinamidine. EC 6.3.3.1
16. 1-(5-Phosphoribosyl)-5-amino-4-carboxyimidazole:L-aspartate ligase (ADP-forming) (rxn03147): ATP + L-Aspartate + 5'-Phosphoribosyl-4-carboxy-5-aminoimidazole => ADP + Phosphate + 2 H+ + SAICAR. EC 6.3.2.6
17. 5-amino-1-(5-phospho-D-ribosyl)imidazole:carbon-dioxide ligase (ADP-forming) (rxn05114): ATP + H2CO3 + AIR <=> ADP + Phosphate + 2 H+ + 5-phosphoribosyl-5-carboxyaminoimidazole. EC 6.3.4.18
18. 5-carboxyamino-1-(5-phospho-D-ribosyl)imidazole carboxymutase (rxn05115): 5'-Phosphoribosyl-4-carboxy-5-aminoimidazole => H+ + 5-phosphoribosyl-5-carboxyaminoimidazole. EC 5.4.99.18
19. RXN0-745.c (rxn26473): ATP + 2 H+ + Reduced-flavodoxins <=> H2O + dATP + Oxidized-flavodoxins
20. ATP:dADP phosphotransferase (rxn00839): ATP + dADP <=> ADP + dATP. EC 2.7.4.6; dG'0 1.5 +/- 0.5 kcal/mol (eQuilibrator)
21. RXN0-747.c (rxn26475): ADP + Reduced-NrdH-Proteins <=> H2O + dADP + Oxidized-NrdH-Proteins. EC 1.17.4.-, 1.17.4.1
22. ADPREDUCT-RXN.c (rxn19077): H2O + dADP + Ox-Thioredoxin <=> ADP + Red-Thioredoxin. EC 1.17.4.1
23. RXN0-748.c (rxn26476): GDP + Reduced-NrdH-Proteins <=> H2O + dGDP + Oxidized-NrdH-Proteins. EC 1.17.4.-
24. ATP:dGDP phosphotransferase (rxn01353): ATP + dGDP <=> ADP + dGTP. EC 2.7.4.6; dG'0 -0.3 +/- 1.5 kcal/mol (dGPredictor)
25. unnamed reaction (rxn42885): H2O + CO2 => GTP + Formate + H+. EC 1.1.98.6
26. RXN0-746.c (rxn26474): GTP + 2 H+ + Reduced-flavodoxins <=> H2O + dGTP + Oxidized-flavodoxins
27. unnamed reaction (rxn45359): ADP => ATP + dADP
28. unnamed reaction (rxn48541): H2O + CO2 => ATP + Formate + H+
29. GDPREDUCT-RXN.c (rxn19771): H2O + dGDP + Ox-Thioredoxin <=> GDP + Red-Thioredoxin. EC 1.17.4.1
30. 5-aminoimidazole-4-carboxamide ribonucleotide transformylase (rxn44635): AICAR + FORMYL-THF-GLU-N <=> FAICAR + THF-GLU-N. EC 2.1.2.3

Classes: Purine Nucleotide De Novo Biosynthesis; Purine Nucleotide Biosynthesis; Nucleoside and Nucleotide Biosynthesis

Contained in: superpathway of histidine, purine, and pyrimidine biosynthesis

Contains: 5-aminoimidazole ribonucleotide biosynthesis II; adenosine deoxyribonucleotides de novo biosynthesis; adenosine deoxyribonucleotides de novo biosynthesis II; adenosine ribonucleotides de novo biosynthesis; guanosine deoxyribonucleotides de novo biosynthesis I; guanosine deoxyribonucleotides de novo biosynthesis II; guanosine ribonucleotides de novo biosynthesis; inosine-5'-phosphate biosynthesis I; superpathway of adenosine nucleotides de novo biosynthesis I; superpathway of adenosine nucleotides de novo biosynthesis II; superpathway of guanosine nucleotides de novo biosynthesis I; superpathway of guanosine nucleotides de novo biosynthesis II